# triosephosphate isomerase (Triosephosphate isomerase, tpiA, UniProt A6VCK5)

Organism: Pseudomonas paraeruginosa PA7
EC: 5.3.1.1
Copies in the complex: 2

## Function
Involved in the gluconeogenesis. Catalyzes stereospecifically the conversion of dihydroxyacetone phosphate (DHAP) to D-glyceraldehyde-3-phosphate (G3P).

## Reactions catalysed
D-Glyceraldehyde 3-phosphate <=> Dihydroxyacetone phosphate